Reaction: D-Mannosamine 6-phosphate + ADP = ATP + aldehydo-D-mannosamine
Not balanced or not checked.
Compounds:
- D-Mannosamine 6-phosphate (MNXM167569; sabiorkM:26772)
- ADP (MNXM40333; chebi:456216), C10H12N5O10P2, charge -3, SMILES NC1=NC=NC2=C1N=CN2[C@@H]1O[C@H](COP(=O)([O-])OP(=O)([O-])[O-])[C@@H](O)[C@H]1O
- ATP (MNXM3; chebi:30616), C10H12N5O13P3, charge -4, SMILES NC1=NC=NC2=C1N=CN2[C@@H]1O[C@H](COP(=O)([O-])OP(=O)([O-])OP(=O)([O-])[O-])[C@@H](O)[C@H]1O
- aldehydo-D-mannosamine (MNXM40578; chebi:27503), C6H13NO5, charge 0, SMILES N[C@H](C=O)[C@@H](O)[C@H](O)[C@H](O)CO

The same reaction in each source database:
- SABIO-RK: ATP + D-Mannosamine = ADP + D-Mannosamine 6-phosphate

Names: hexokinase
EC numbers: 2.7.1.1 (hexokinase)
Source identifiers: SABIO-RK 11631
MetaNetX MNXR130662
